Left side:
- (2S)-2-amino-4-deoxychorismate [2-azaniumyl-2-deoxyisochorismate]: CHEBI:58792; formula C10H10NO5, charge -1; SMILES C=C(O[C@H]1C=CC=C(C(=O)[O-])[C@@H]1[NH3+])C(=O)[O-]
Right side:
- anthranilate: CHEBI:16567; formula C7H6NO2, charge -1; SMILES Nc1ccccc1C(=O)[O-]
- pyruvate: CHEBI:15361; formula C3H3O3, charge -1; SMILES CC(=O)C(=O)[O-]
- H(+) [hydron]: CHEBI:15378; formula H, charge 1; SMILES [H+]
Reaction SMILES (left to right): C=C(O[C@H]1C=CC=C(C(=O)[O-])[C@@H]1[NH3+])C(=O)[O-]>>NC1=C(C(=O)[O-])C=CC=C1.CC(=O)C(=O)[O-].[H+]
Status: approved, chemically balanced.

Literature: PMID:11371633, PMID:8234345

These participants make up RHEA:55680: (2S)-2-amino-4-deoxychorismate = anthranilate + pyruvate + H(+)
Comment: RHEA:55680 part of RHEA:21732
